brassinolide synthase
Rhea reaction RHEA:69923

Enzyme classification: EC 1.14.14.180, brassinolide synthase
Equation: castasterone + reduced [NADPH--hemoprotein reductase] + O2 = brassinolide + oxidized [NADPH--hemoprotein reductase] + H2O + H(+)
Participants:
- castasterone: CHEBI:23051; formula C28H48O5, charge 0; SMILES CC(C)[C@H](C)[C@@H](O)[C@H](O)[C@@H](C)[C@H]1CC[C@H]2[C@@H]3CC(=O)[C@H]4C[C@H](O)[C@H](O)C[C@]4(C)[C@H]3CC[C@]12C
- reduced [NADPH--hemoprotein reductase]: GENERIC:11964; reactive part FMNH2 (CHEBI:57618)
- O2 [dioxygen]: CHEBI:15379; formula O2, charge 0; SMILES O=O
- brassinolide: CHEBI:28277; formula C28H48O6, charge 0; SMILES CC(C)[C@H](C)[C@@H](O)[C@H](O)[C@@H](C)[C@H]1CC[C@H]2[C@@H]3COC(=O)[C@H]4C[C@H](O)[C@H](O)C[C@]4(C)[C@H]3CC[C@]12C
- oxidized [NADPH--hemoprotein reductase]: GENERIC:11965; reactive part FMN (CHEBI:58210)
- H2O [water]: CHEBI:15377; formula H2O, charge 0; SMILES O
- H(+) [hydron]: CHEBI:15378; formula H, charge 1; SMILES [H+]
Reaction SMILES (left to right): [H][C@@]12CC(=O)[C@@]3([H])C[C@H](O)[C@H](O)C[C@]3(C)[C@@]1([H])CC[C@@]1(C)[C@@]2([H])CC[C@]1([H])[C@H](C)[C@@H](O)[C@H](O)[C@@H](C)C(C)C.CC1=C(C)C=C2C(=C1)NC1=C(NC(=O)NC1=O)N2C[C@H](O)[C@H](O)[C@H](O)COP(=O)([O-])[O-].O=O>>[H][C@@]12COC(=O)[C@@]3([H])C[C@H](O)[C@H](O)C[C@]3(C)[C@@]1([H])CC[C@@]1(C)[C@@]2([H])CC[C@]1([H])[C@H](C)[C@@H](O)[C@H](O)[C@@H](C)C(C)C.CC1=C(C)C=C2C(=C1)/N=C1/C(=O)[N-]C(=O)N=C1N2C[C@H](O)[C@H](O)[C@H](O)COP(=O)([O-])[O-].[H]O[H].[H+]
Status: approved, chemically balanced.
Gene Ontology function: GO:0102734 brassinolide synthase activity
Cross-references: MetaCyc RXN-720; KEGG R07471

Enzymes curated in Swiss-Prot (2 proteins, 2 organisms):
- Arabidopsis thaliana (Mouse-ear cress): CYP85A2, Cytochrome P450 85A2 (Q940V4; physiological direction left-to-right; experimental; PMID:15710611, PMID:16024588, PMID:18685225)
- Solanum lycopersicum (Tomato) (Lycopersicon esculentum): CYP85A3, Cytochrome P450 85A3 (Q50LE0; experimental; PMID:15710611)

Literature: PMID:15710611, PMID:16024588
